Reaction: 1-16:0-2-lysophosphatidylcholine + (8Z,11Z,14Z,17Z)-eicosatetraenoyl-CoA = Phosphatidylcholine(16:0/20:4(8Z,11Z,14Z,17Z)) + CoA
Not balanced or not checked.

The same reaction in each source database:
- BiGG: Coenzyme A + Phosphatidylcholine(16:0/20:4(8Z,11Z,14Z,17Z)) = 1-16:0-2-lysophosphatidylcholine + (8Z,11Z,14Z,17Z)-eicosatetraenoyl-CoA

Names: 2-lysophosphatidylcholine O-acyl transferase (16:0/20:4(8Z,11Z,14Z,17Z))

Source identifiers: BiGG LPCAT_PALM_ETA_sn2_c
MetaNetX MNXR159319
